Respiratory microbiota and its impact on health and disease in dogs and cats: A One Health perspective
The respiratory microbiota and its impact on health and disease in dogs and cats: A One Health perspective. Aida I. Vientós‐Plotts, et al. J Vet Intern Med. 2023 Sep-Oct;37(5):1641-1655. PMC10473014, F2

The symbiotic relationship between the host respiratory mucosal tissues and microbial communities in health and disease. (1) Homeostasis is achieved with a mutually beneficial symbiotic relationship between the host respiratory mucosal surface and commensal microbial communities in health. Although low in biomass, the microbiota is rich and diverse. Pathobionts, potentially pathogenic organisms which in states of health live as nonharmful symbionts, may be included in the microbial population. The mucosal surface is free of inflammation, with effective physical and chemical barriers and functional mucosal immunity. Commensal bacteria are represented by (A), the mucociliary apparatus by (B), and ciliated epithelial cells by (C). (2) An internal or external insult leads to mucosal injury. (3) With damage to the epithelial cells, mucociliary function is negatively impacted, and microbial communities are altered (generally resulting in decreased diversity). Respiratory dysbiosis is believed to play a key role in the disruption of the homeostatic state. Low‐grade inflammation and decreased microbial diversity are represented in (D). Subsequent events determine the fate of the host‐microbe relationship with 2 possible outcomes: a pathway of repair and healing or a vicious cycle of inflammation. (4) With removal and recovery from the insult, host repair mechanisms are initiated. Loss of danger signals, termination of inflammation, epithelial barrier repair, increased diversity of commensals, and decreased pathogen colonization are represented by (E). In time and without additional insults, (5) healing can occur, returning the environment to homeostasis. If repair and healing fail to occur and the respiratory mucosal tissues enter a vicious cycle of inflammation (4′), there is a transition to pathogenic bacteria such as pathobionts or opportunists (F), with recruitment of immune cells (G) and perpetuated mucosal injury. (5′) This leads to clinically evident respiratory disease with more profound dysbiosis. (6) With knowledge of the impact of loss of homeostasis on respiratory mucosal tissues, the challenge to the scientific community is to develop therapeutic interventions that target inflammation and restore beneficial commensal bacterial communities.
